MNXR160549: reaction in the MetaNetX namespace

Reaction: Porphobilinogen (MNXM1093700) + H2O (WATER) = hydroxymethylbilane (MNXM547) + NH4(+) (MNXM729302)
Not balanced or not checked.
Compounds:
- Porphobilinogen (MNXM1093700; biggM:pbng)
- H2O (WATER; mnx:WATER), H2O, charge 0, SMILES [H]O[H]
- hydroxymethylbilane (MNXM547; chebi:57845), C40H38N4O17, charge -8, SMILES O=C([O-])CCC1=CNC(CC2=C(CCC(=O)[O-])C(CC(=O)[O-])=C(CC3=C(CCC(=O)[O-])C(CC(=O)[O-])=C(CC4=C(CCC(=O)[O-])C(CC(=O)[O-])=C(CO)N4)N3)N2)=C1CC(=O)[O-]
- NH4(+) (MNXM729302; chebi:28938), H4N, charge 1, SMILES [H][N+]([H])([H])[H]

The same reaction in each source database:
- BiGG PGAL: Hydroxymethylbilane + Ammonium = H2O H2O + Porphobilinogen
